withanone
organism not stated, Comparative Toxicogenomics Database, MeSH C560597

Withanone binds to protein:
- HSPA9 (PMID 22155302)
